DFFB: pathway-derived functional interactions
Reactome functional interaction network. Organism: Homo sapiens.

- DFFB is acted on by [activation, catalysis] CASP3.
- DFFB is acted on by [activation, same complex, shared input] HMGB2.
- DFFB is acted on by [activation] HMGB1.
- DFFB is acted on by [expression control] ESR1, USF1, USF2.
- DFFB is functionally linked, without direction, to [same complex, shared input] DFFA, H1-0, H1-10, H1-8, KPNA1, KPNB1.